CYB561 (Homo sapiens): relations recorded in Comparative Toxicogenomics Database
This database curates links between chemicals and genes. Its gene-to-gene pairs are inferred by rule, often only because both genes are linked to the same chemical, so the cited papers may not show a direct effect.

CYB561 has its expression controlled by INS [PMID 28628672]; NOG [PMID 27188386].
CYB561 is affected by 2-palmitoylglycerol [PMID 37199045]; 3-isobutyl-1-methyl-7H-xanthine [PMID 28628672]; 4,4'-sulfonyldiphenol [PMID 28628672]; Arsenic [PMID 30746931]; CGP 52608 [PMID 28238834]; Mercury [PMID 16823088]; acrylamide [PMID 32763439]; aldehyde [PMID 25014914]; all-trans-retinoic acid [PMID 23724009]; benzo[a]pyrene [PMID 27901495]; butanal [PMID 26079696]; copper(II) sulfate [PMID 19549813]; cyclosporin A [PMID 20106945, 21632981, 25562108, 27989131]; dexamethasone [PMID 28628672]; diazinon [PMID 22964155]; dorsomorphin [PMID 27188386]; doxorubicin [PMID 29803840]; entinostat [PMID 26272509, 27188386]; indometacin [PMID 28628672]; methotrexate [PMID 24449571]; niclosamide [PMID 36318118]; pentanal [PMID 26079696]; propanal [PMID 26079696]; tert-butyl hydroperoxide [PMID 15336504]; testosterone [PMID 33359661].
CYB561 is affected by urethane [PMID 28818685]; valproic acid [PMID 23179753, 24383497, 24935251, 25979313, 26272509, 27188386 and 2 more].
CYB561 is in a complex with RORA.